Organism: Paenarthrobacter aurescens (strain TC1)

Sub-pathway: heme O from protoheme
Step 1 of 1: Protoheme IX farnesyltransferase, gene ctaB (AAur_2098), UniProt A1R6I0, EC 2.5.1.141
  heme b + (2E,6E)-farnesyl diphosphate + H2O = Fe(II)-heme o + diphosphate [RHEA:28070]
  Location: Cell membrane; Multi-pass membrane protein
  Evidence for the pathway: by sequence model

Pathway: heme O biosynthesis (porphyrin-containing compound metabolism) in Paenarthrobacter aurescens (strain TC1).
